NKX3-2
Organism: Homo sapiens
Identifier: P78367
Protein name: Homeobox protein Nkx-3.2

Regulation collected from pathway and interaction resources:
- SOX9 (Transcription factor SOX-9) acts on NKX3-2 [SPIKE; PMID 19306868]
- PAX9 (Paired box protein Pax-9) induces transcription of NKX3-2 [ExTRI, NTNU.Curated; PMID 12490554, 15024065]
- MEOX1 (Homeobox protein MOX-1) induces transcription of NKX3-2 [ExTRI, GOA; PMID 15024065]
- SOX9 (Transcription factor SOX-9) induces transcription of NKX3-2 [ExTRI, NTNU.Curated, TFactS, TFe, DoRothEA confidence A; PMID 19306868]

Intercellular roles and location: intracellular